Pathway figure: Graphic abstract
Paper: Targeted soluble epoxide hydrolase inhibits M1 macrophage polarization to improve cartilage injury in temporomandibular joint osteoarthritis. Bing Yan, et al. J Transl Med. 2025;23(NA). PMC12395874, F8
Text mining of the figure suggests these Homo sapiens genes: ACAN, MMP13, ADAMTS5
Text mining of the figure suggests these Mus musculus genes: Act1, Acan, Mmp13, Adamts5, Il1

Caption: Graphic abstract. TPPU inhibiting M1 macrophage polarization and reducing cartilage degradation through the EETs/NF-KB/IL-17 signaling pathway
